Reaction: 6-sulfo-beta-D-quinovose,2-oxoglutarate:oxygen oxidoreductase (sulfite-forming)
KEGG reaction R13724

Equation:
6-Sulfo-beta-D-quinovose + Oxygen + 2-Oxoglutarate <=> 6-Dehydro-D-glucose + HSO3- + Succinate + CO2 + H+

Substrate-product pairs:
  6-Sulfo-beta-D-quinovose / 6-Dehydro-D-glucose (RC03604)

Pathways:
  Sulfoquinovose metabolism (map00566)
  Metabolic pathways (map01100)

Modules:
  Sulfoquinovose degradation, sulfoquinovose => glucose (M01051)

Orthologs:
  sulfoquinovose dioxygenase (sqoD, K29133)

References:
  Ye Z et al. Oxygenolytic sulfoquinovose degradation by an iron-dependent alkanesulfonate dioxygenase. iScience 26:107803 (2023) PMID:37731605
